Curated chemical-gene interactions, Comparative Toxicogenomics Database
Organism: Danio rerio

Effects on cell and tissue processes:
- [Cadmium affects metabolic process] which results in increased abundance of the compound, in Intestines (PMID 39288879)
- [[Cadmium co-treated with [Polypropylenes results in increased abundance of Microplastics]] affects metabolic process] which results in increased abundance of the compound, in Intestines (PMID 39288879)
- [[Cadmium co-treated with [Polyvinyl Chloride results in increased abundance of Microplastics]] affects metabolic process] which results in increased abundance of the compound, in Intestines (PMID 39288879)

Compound: jasmone (MeSH C086299)
